Fluorocarbons
Rattus norvegicus, Comparative Toxicogenomics Database, MeSH D005466

Fluorocarbons results in decreased expression of mRNA:
- Cyp11a1, Cyp17a1, Elovl5, Hsd3b1, Insl3, Lhb, Scarb1, Star (PMID 34081457)

Fluorocarbons results in decreased expression of protein:
- Cyp11a1, Cyp17a1, Hsd3b1, Insl3, Scarb1, Star (PMID 34081457)

Fluorocarbons results in increased phosphorylation of protein:
- Akt1 (PMID 34081457)

Fluorocarbons results in decreased secretion of protein:
- Lhb (PMID 34081457)

Fluorocarbons results in increased expression of mRNA:
- Mgll (PMID 34081457)

Effects on cell and tissue processes:
- [Fluorocarbons results in increased positive regulation of peptidyl-threonine phosphorylation] which results in increased AMP-activated protein kinase activity, in Testis (PMID 34081457)
- Fluorocarbons results in decreased fatty acid homeostasis, in Testis (PMID 34081457)
- [Fluorocarbons results in decreased fatty acid homeostasis] which results in decreased abundance of Linoleic Acid, in Testis (PMID 34081457)
- [Fluorocarbons results in decreased fatty acid homeostasis] which results in decreased abundance of Oleic Acid, in Testis (PMID 34081457)
- [Fluorocarbons results in decreased fatty acid homeostasis] which results in decreased abundance of Palmitic Acid, in Testis (PMID 34081457)
- Fluorocarbons results in decreased Leydig cell differentiation, in Testis (PMID 34081457)
- Fluorocarbons results in increased negative regulation of testosterone secretion, in Serum (PMID 34081457)
- Fluorocarbons results in increased positive regulation of peptidyl-threonine phosphorylation, in Testis (PMID 34081457)
- Fluorocarbons results in decreased triglyceride homeostasis, in Testis (PMID 34081457)
- [Fluorocarbons results in decreased triglyceride homeostasis] which results in decreased abundance of Triglycerides, in Testis (PMID 34081457)
